EC 3.4.22.1: cathepsin B (BRENDA) (part 13 of 17)
Reaction: Hydrolysis of proteins with broad specificity for peptide bonds. Preferentially cleaves -Arg-Arg-/- bonds in small molecule substrates (thus differing from cathepsin L). In addition to being an endopeptidase, shows peptidyl-dipeptidase activity, liberating C-terminal dipeptides
Localisation in Rattus norvegicus: caveola [Jane 2006]; extracellular [Jane 2006]; plasma membrane [Jane 2006]; lysosome [Ellis 2005, Yakovlev 2008, Wang 2006, Sakamoto 2008, Kirschke 1988]; enzymatic activity increases significantly in the injury epicenter at 5 and 7 days post-injury [Ellis 2005]; cytoplasm (in oxidative stress cathepsin B may be released from lysosomes into cytoplasm with lowered pH and cleave cytoplasmic proteins, including caspase-3 substrates) [Yakovlev 2008]; lysosome (in oxidative stress cathepsin B may be released from lysosomes into cytoplasm with lowered pH and cleave cytoplasmic proteins, including caspase-3 substrates) [Yakovlev 2008]; soluble [Yakovlev 2008]; lysosome (predominantly) [Mayer 2008]; extracellular (the enzyme is released by activated microglia accumulating in the granule cell layer of the lingual and central lobe) [Sakamoto 2008]; extracellular (secreted by microglia) [Hwang 2009b]; exosome (cathepsin B activity is detected in exosomes isolated from hydrogen peroxide treated cells) [Downs 2018]
Source tissue in Rattus norvegicus: liver [Towatari 1979, Lenney 1979, Taniguchi 1985, Kirschke 1988]; preputial gland [Szego 1976]; skin (epidermis) [Kawada 1995]; myoblast (differentiating L6 myoblast) [Jane 2002]; cerebellum (cerebellar cultures) [Gray 2001]; L-6 myoblast cell [Jane 2006]; spinal cord [Ellis 2005]; brain [Anagli 2008, Yakovlev 2008, Sakamoto 2008]; neuroblastoma cell [Yakovlev 2008]; striatum [Wang 2006]; cerebellum [Sakamoto 2008]; microglia (from the granule cell layer of the lingual and central lobe) [Sakamoto 2008]; artery (cerebral arterial walls) [Aoki 2008]; brain (cathepsin B is expressed in induced cerebral aneurysms and aneurysmal walls, and promotes the progression of cerebral aneurysms) [Aoki 2008]; immunohistochemic expression analysis in cerebral arterial walls and aneurysms, overview [Aoki 2008]; C6 glioma cell [Hwang 2009b]; commercial preparation [Hwang 2009b]; glioma cell (astrocytic) [Hwang 2009b]; microglia (primary) [Hwang 2009b]; H9c2 cell [Hsu 2014]; INS-1 cell [Li 2013]; alveolar epithelial cell line (type 1 alveolar epithelial (R3/1) cell) [Downs 2018]
Post-translational modification in Rattus norvegicus: side-chain modification (glycoprotein) [Taniguchi 1985]; side-chain modification (structure of carbohydrate moieties) [Taniguchi 1985]
Variants in Rattus norvegicus: E245A (reduced Kcat for benzyloxycarbonyl-Arg-Arg-p-nitroanilide) [Hasnain 1993]; E245Q (reduced Kcat for benzyloxycarbonyl-Phe-Arg-p-nitroanilide and benzyloxycarbonyl-Arg-Arg-p-nitroanilide) [Hasnain 1993]; R202A (no significant effect on kinetic contstants with benzyloxycarbonyl-Phe-Arg-p-nitroanilide or benzyloxycarbonyl-Arg-Arg-p-nitroanilide) [Hasnain 1993]
Subunits in Rattus norvegicus: x * 25000/26000, SDS-PAGE, fully processed form [Jane 2006]; x * 31000, SDS-PAGE, mature form [Jane 2006]; x * 43000, SDS-PAGE, pro-protein [Jane 2006]
Molecular weight in Rattus norvegicus: 22500 Da (sedimentation equilibrium centrifugation) [Towatari 1979]; 25000 Da (gel filtration) [Szego 1976]; 31000 Da (x * 31000, SDS-PAGE, mature form) [Jane 2006]; 43000 Da (x * 43000, SDS-PAGE, pro-protein) [Jane 2006]
pH optimum in Rattus norvegicus: 6 [Towatari 1979, Kawada 1995]; 6.2-6.4 [Szego 1976]; 4 [Yakovlev 2008]; 4 (with substrate acetyl-Asp-Glu-Val-Asp-7-amido-4-methylcoumarin) [Yakovlev 2008]; 6 (assay at) [Aoki 2008]; 5.4 (assay at) [Kirschke 1988]
pH range in Rattus norvegicus: 4-7 [Towatari 1979]; 5-7 (benzyloxycarbonyl-Arg-Arg-4-methylcoumaryl-7-amide as substrate, filaggrin is hydrolyzed at pH 4.0, but not at pH 7.0) [Kawada 1995]; 3.5-6.5 (activity range with substrate acetyl-Asp-Glu-Val-Asp-7-amido-4-methylcoumarin, about 90% of maximal activity at pH 3.5, maximal activity at pH 4.0, and about 5-10% of maximal activity at pH 6.5, iactive at pH 7.0) [Yakovlev 2008]
Temperature optimum in Rattus norvegicus: 50 °C [Kawada 1995]; 37 °C (assay at) [Aoki 2008]; 25 °C (assay at) [Kirschke 1988]
pH stability in Rattus norvegicus: 4-6.5 (stable) [Towatari 1979]; 5.5-6.5 (stable) [Kawada 1995]; 7.5 (no activity at pH 7.5) [Yakovlev 2008]
Thermal stability in Rattus norvegicus: 47 °C (stable for 15 min at pH 6) [Towatari 1979]; 20 °C (stable for 30 min) [Kawada 1995]; 30 °C (stable for 30 min) [Kawada 1995]; 50 °C (40% activity remaining after 30 min) [Kawada 1995]
Cloning in Rattus norvegicus: expression in Saccharomyces cerevisiae [Jia 1995, Lee 1990]; intestine-specific expression of GFP-tagged mature cathepsin B driven by the A33-antigen promoter, that contains positive cis-regulatory elements, including caudal-related homeobox binding sites, in CHO-K1 cells, evaluation of the expression system, overview [Mayer 2008]; expression analysis by quantitative RT-PCR, expression patterns of cathepsin B and endogenous inhibitor cystatin C [Aoki 2008]
Purification in Rattus norvegicus: native enzyme from brain cell supernatant by ammonium sulfate fractionation and gel filtration [Yakovlev 2008]; S-Sepharose Fast Flow column chromatography and Sephadex G-25 gel filtration [Yakovlev 2008]
Application in Rattus norvegicus: medicine (enzyme is involved in neuronal cell death, particularly following ischemia) [Gray 2001]; medicine (cathepsin B inhibitors are expected to be useful for the treatment of inflammatory joint disease, invasion of cancer, and other diseases related to cathepsin B disorder) [Li 2008]
Names used in Rattus norvegicus: CatB [Jane 2006, Anagli 2008, Yakovlev 2008, Wang 2006]; cathepsin B [Jane 2006, Ellis 2005, Hsu 2014, Li 2013, Kirschke 1988]; Cath B [Ellis 2005]; DEVDase [Yakovlev 2008]; CathB [Mayer 2008]; CTSB [Li 2013]

Protein in Sus scrofa: studied in [Takahashi 1986, Takahashi 1981, MacGregor 1979, Takahashi 1979]
Natural substrates and products in Sus scrofa: Proteins + H2O -> ? (degradation of tissue proteins within lysosomes) [Takahashi 1986]; Proteins + H2O -> ? (turnover of intracellular proteins) [Takahashi 1981, MacGregor 1979, Takahashi 1979]
Substrates and products in Sus scrofa: benzoyl-DL-Arg-beta-naphthylamide + H2O -> benzoyl-DL-Arg + beta-naphthylamine [Takahashi 1986, Takahashi 1979]; benzoyl-Phe-Val-Arg-p-nitroanilide + H2O -> benzoyl-Phe-Val-Arg + p-nitroaniline [Takahashi 1986]; benzoyl-Pro-Phe-Arg-p-nitroanilide + H2O -> benzoyl-Pro-Phe-Arg + p-nitroaniline [Takahashi 1986]; benzyloxycarbonyl-Ala-Arg-Arg-4-methoxy-beta-naphthylamide + H2O -> benzyloxycarbonyl-Ala-Arg-Arg + 4-methoxy-beta-naphthylamine [Takahashi 1986, MacGregor 1979]; benzyloxycarbonyl-Val-Lys-Lys-Arg-4-methoxy-beta-naphthylamide + H2O -> ? + 4-methoxy-beta-naphthylamine [Takahashi 1986, MacGregor 1979]; Glucagon + H2O -> Hydrolyzed glucagon [Takahashi 1986]; N-t-butyloxycarbonyl-Gln-p-nitrophenyl ester + H2O -> N-t-butyloxycarbonyl-Gln + 4-nitrophenol [Takahashi 1986]; benzyloxycarbonyl-Phe-Arg-4-methylcoumarin-7-amide -> benzyloxycarbonyl-Phe-Arg + 7-amino-4-methylcoumarin [Takahashi 1981]; Aldolase + H2O -> Hydrolyzed aldolase [Takahashi 1979]; benzoyl-arginine ethyl ester + H2O -> benzoyl-arginine + ethanol [Takahashi 1979]; benzoyl-L-Arg-p-nitroanilide + H2O -> benzoyl-L-Arg + p-nitroaniline [Takahashi 1979]; Collagen + H2O -> Hydrolyzed collagen [Takahashi 1979]
Inhibitors (-) in Sus scrofa: 1-tosylamide-2-phenylethyl chloromethylketone [Takahashi 1981, Takahashi 1979]; antipain [Takahashi 1981, MacGregor 1979, Takahashi 1979]; iodoacetamide [Takahashi 1981, MacGregor 1979]; iodoacetic acid [Takahashi 1981, MacGregor 1979, Takahashi 1979]; leupeptin (Ki: 0.15-0.17 nM) [Takahashi 1981]; N-ethylmaleimide [Takahashi 1981, MacGregor 1979]; N-tosyl-lysyl chloromethylketone [Takahashi 1981]; phenylmethanesulfonyl fluoride (no inhibition at 0.5 mM) [Takahashi 1981]; Hg2+ [MacGregor 1979, Takahashi 1979]; leupeptin [MacGregor 1979, Takahashi 1979]; Zn2+ [MacGregor 1979]; p-chloromercuribenzoate [Takahashi 1979]
Ki in Sus scrofa: 0.000015-0.000017 mM for leupeptin [Takahashi 1981]
KM in Sus scrofa: 0.066 mM for benzyloxycarbonyl-Ala-Arg-Arg-4-methoxy-beta-naphthylamide (isoenzyme II) [Takahashi 1986]; 0.07 mM for benzoyl-Phe-Val-Arg-p-nitroanilide (isoenzyme I) [Takahashi 1986]; 0.072 mM for N-t-butyloxycarbonyl-Gln-p-nitrophenyl ester (isoenzyme I and isoenzyme II) [Takahashi 1986]; 0.13 mM for benzoyl-Phe-Val-Arg-p-nitroanilide (isoenzyme II) [Takahashi 1986]; 0.13 mM for benzyloxycarbonyl-Ala-Arg-Arg-4-methoxy-beta-naphthylamide (isoenzyme I) [Takahashi 1986]; 0.2 mM for benzyloxycarbonyl-Val-Lys-Lys-Arg-4-methoxy-beta-naphthylamide (isoenzyme I) [Takahashi 1986]; 0.43 mM for benzoyl-Pro-Phe-Arg-p-nitroanilide (isoenzyme I) [Takahashi 1986]; 0.8 mM for benzoyl-DL-Arg-beta-naphthylamide (isoenzyme II) [Takahashi 1986]; 0.91 mM for benzyloxycarbonyl-Val-Lys-Lys-Arg-4-methoxy-beta-naphthylamide (isoenzyme II) [Takahashi 1986]; 1 mM for benzoyl-Pro-Phe-Arg-p-nitroanilide (isoenzyme II) [Takahashi 1986]; 2.9 mM for benzoyl-DL-Arg-beta-naphthylamide (isoenzyme I) [Takahashi 1986]; 0.204-0.225 mM for benzyloxycarbonyl-Phe-Arg-4-methylcoumaryl-7-amide [Takahashi 1981]; 0.14 mM for benzyloxycarbonyl-Val-Lys-Lys-Arg-4-methoxy-beta-naphthylamide [MacGregor 1979]; 1.25 mM for benzyloxycarbonyl-Ala-Arg-Arg-4-methoxy-beta-naphthylamide [MacGregor 1979]
kcat in Sus scrofa: 63-71 s-1 for benzyloxycarbonyl-Phe-Arg-4-methylcoumaryl-7-amide [Takahashi 1981]; 68 s-1 for benzyloxycarbonyl-Val-Lys-Lys-Arg-4-methoxy-beta-naphthylamide [MacGregor 1979]; 87 s-1 for benzyloxycarbonyl-Ala-Arg-Arg-4-methoxy-beta-naphthylamide [MacGregor 1979]
Specific activity in Sus scrofa: 0.13-0.17 µmol/min/mg (benzoyl-L-ethyl ester) [Takahashi 1979]; 0.27-0.3 µmol/min/mg (benzoyl-L-Arg-p-nitroanilide as substrate) [Takahashi 1979]; 7.8-9.3 µmol/min/mg (benzoyl-DL-Arg-beta-naphthylamide as substrate) [Takahashi 1979]
Source tissue in Sus scrofa: spleen [Takahashi 1986]; kidney [Takahashi 1981]; liver [MacGregor 1979, Takahashi 1979]; parathyroid gland [MacGregor 1979]
Post-translational modification in Sus scrofa: side-chain modification (glycoprotein) [Takahashi 1986]
Subunits in Sus scrofa: dimer (isoenzyme I, 1 * 5000 + 1 * 23000, gel filtration, SDS-PAGE) [Takahashi 1986]; monomer (isoenzyme II, 1 * 27000, gel filtration, SDS-PAGE) [Takahashi 1986]
Molecular weight in Sus scrofa: 23000 Da (isoenzyme I, 1 * 5000 + 1 * 23000, gel filtration, SDS-PAGE) [Takahashi 1986]; 27000 Da (isoenzyme II, 1 * 27000, gel filtration, SDS-PAGE) [Takahashi 1986]; 27000-33000 Da (isoenzyme II, gel filtration, SDS-PAGE) [Takahashi 1986]; 28000 Da (isoenzyme I) [Takahashi 1986]; 24000-31000 Da (isoenzyme I, gel filtration, SDS-PAGE) [Takahashi 1981]; 25000 Da (gel filtration) [MacGregor 1979]
pH optimum in Sus scrofa: 6.1 [Takahashi 1986]; 6 [Takahashi 1981]; 6-7 [MacGregor 1979]; 6.4 [Takahashi 1979]
pH stability in Sus scrofa: 4-6.7 (stable) [Takahashi 1981]; 4.5-7.5 (unstable above and below) [MacGregor 1979]
Storage in Sus scrofa: -20°C, 4 months, stable [Takahashi 1981]

Protein in Fasciola hepatica: studied in [Wilson 1998]; metacercariae are propagated and harvested from the snail species Lymnaea tormentosa [Beckham 2009]
Natural substrates and products in Fasciola hepatica: Proteins + H2O -> ? [Wilson 1998]
Substrates and products in Fasciola hepatica: benzyloxycarbonyl-Arg-4-methylcoumarin 7-amide + H2O -> benzyloxycarbonyl-Arg + 7-amino-4-methylcoumarin [Wilson 1998]; benzyloxycarbonyl-Arg-Arg-4-methylcoumarin 7-amide + H2O -> benzyloxycarbonyl-Arg-Arg + 7-amino-4-methylcoumarin [Wilson 1998]; benzyloxycarbonyl-Phe-Arg-4-methylcoumarin-7-amide -> benzyloxycarbonyl-Phe-Arg + 7-amino-4-methylcoumarin [Wilson 1998]; Bovine serum albumin + H2O -> Hydrolyzed bovine serum albumin [Wilson 1998]; sheep immunoglobulin heavy chain + H2O -> hydrolyzed sheep immunoglobulin heavy chain [Wilson 1998]; Boc-Asp-Pro-Arg-4-methylcoumarin 7-amide + H2O -> Boc-Asp-Pro-Arg + 7-amino-4-methylcoumarin [Beckham 2009]; Boc-Val-Pro-Arg-4-methylcoumarin 7-amide + H2O -> Boc-Val-Pro-Arg + 7-amino-4-methylcoumarin [Beckham 2009]; D-Val-Leu-Arg-4-methylcoumarin 7-amide + H2O -> D-Val-Leu-Arg + 7-amino-4-methylcoumarin [Beckham 2009]; Boc-Val-Leu-Lys-4-methylcoumarin 7-amide is no substrate of catB1. CatB1 substrate specificity, homology modelling and molecular dynamics simulations of FhcatB1 interaction with peptide substrates, molecular modelling, overview. A P2 Ile residue positions the substrate optimally for interaction with catalytic residues of the enzyme, and the enzyme lacks an occluding loop His residue crucial for exopeptidase activity. The enzyme performs autolytic processing [Beckham 2009]; N-benzyloxycarbonyl-Arg-Arg-4-methylcoumarin 7-amide + H2O -> N-benzyloxycarbonyl-Arg-Arg + 7-amino-4-methylcoumarin [Beckham 2009]; N-benzyloxycarbonyl-Phe-Arg-4-methylcoumarin 7-amide + H2O -> N-benzyloxycarbonyl-Phe-Arg + 7-amino-4-methylcoumarin [Beckham 2009]; N-benzyloxycarbonyl-Val-Ile-Arg-4-methylcoumarin 7-amide + H2O -> N-benzyloxycarbonyl-Val-Ile-Arg + 7-amino-4-methylcoumarin [Beckham 2009]; Tos-Gly-Pro-Arg-4-methylcoumarin 7-amide + H2O -> Tos-Gly-Pro-Arg + 7-amino-4-methylcoumarin [Beckham 2009]
Inhibitors (-) in Fasciola hepatica: L-3-carboxy-2,3-trans-epoxypropionyl-leucylamido-(4-guanidino)butane (E-64) [Wilson 1998]; CA-074Me [Beckham 2009]; E-64 (an irreversible cysteine protease inhibitor) [Beckham 2009]; human cystatin A [Beckham 2009]; human cystatin B [Beckham 2009]; Human cystatin C [Beckham 2009]; sheep cystatin B [Beckham 2009]
Ki in Fasciola hepatica: rates of association of cysteine protease inhibitors with catB1, overview [Beckham 2009]; 0.000093 mM for Human cystatin C (pH 6.0, 22°C) [Beckham 2009]; 0.000215 mM for sheep cystatin B (pH 6.0, 22°C) [Beckham 2009]; 0.000225 mM for human cystatin A (pH 6.0, 22°C) [Beckham 2009]; 0.0022 mM for human cystatin B (pH 6.0, 22°C) [Beckham 2009]
KM in Fasciola hepatica: 0.007 mM for N-benzyloxycarbonyl-Val-Ile-Arg-4-methylcoumarin 7-amide (pH 6.0, 22°C) [Beckham 2009]; 0.06 mM for Tos-Gly-Pro-Arg-4-methylcoumarin 7-amide (pH 6.0, 22°C) [Beckham 2009]; 0.19 mM for N-benzyloxycarbonyl-Phe-Arg-4-methylcoumarin 7-amide (pH 6.0, 22°C) [Beckham 2009]; 0.35 mM for Boc-Asp-Pro-Arg-4-methylcoumarin 7-amide (pH 6.0, 22°C) [Beckham 2009]; 0.53 mM for Boc-Val-Pro-Arg-4-methylcoumarin 7-amide (pH 6.0, 22°C) [Beckham 2009]; 1.22 mM for N-benzyloxycarbonyl-Arg-Arg-4-methylcoumarin 7-amide (pH 6.0, 22°C) [Beckham 2009]; 4.53 mM for D-Val-Leu-Arg-4-methylcoumarin 7-amide (pH 6.0, 22°C) [Beckham 2009]
kcat in Fasciola hepatica: 0.13 s-1 for Tos-Gly-Pro-Arg-4-methylcoumarin 7-amide (pH 6.0, 22°C) [Beckham 2009]; 0.13 s-1 for N-benzyloxycarbonyl-Arg-Arg-4-methylcoumarin 7-amide (pH 6.0, 22°C) [Beckham 2009]; 0.14 s-1 for D-Val-Leu-Arg-4-methylcoumarin 7-amide (pH 6.0, 22°C) [Beckham 2009]; 0.19 s-1 for N-benzyloxycarbonyl-Phe-Arg-4-methylcoumarin 7-amide (pH 6.0, 22°C) [Beckham 2009]; 0.51 s-1 for N-benzyloxycarbonyl-Val-Ile-Arg-4-methylcoumarin 7-amide (pH 6.0, 22°C) [Beckham 2009]; 0.69 s-1 for Boc-Asp-Pro-Arg-4-methylcoumarin 7-amide (pH 6.0, 22°C) [Beckham 2009]; 0.72 s-1 for Boc-Val-Pro-Arg-4-methylcoumarin 7-amide (pH 6.0, 22°C) [Beckham 2009]
kcat/KM in Fasciola hepatica: 0.032 mM-1 s-1 for D-Val-Leu-Arg-4-methylcoumarin 7-amide (pH 6.0, 22°C) [Beckham 2009]; 1.046 mM-1 s-1 for N-benzyloxycarbonyl-Phe-Arg-4-methylcoumarin 7-amide (pH 6.0, 22°C) [Beckham 2009]; 1.293 mM-1 s-1 for N-benzyloxycarbonyl-Arg-Arg-4-methylcoumarin 7-amide (pH 6.0, 22°C) [Beckham 2009]; 1.346 mM-1 s-1 for Boc-Val-Pro-Arg-4-methylcoumarin 7-amide (pH 6.0, 22°C) [Beckham 2009]; 1.976 mM-1 s-1 for Boc-Asp-Pro-Arg-4-methylcoumarin 7-amide (pH 6.0, 22°C) [Beckham 2009]; 2.227 mM-1 s-1 for Tos-Gly-Pro-Arg-4-methylcoumarin 7-amide (pH 6.0, 22°C) [Beckham 2009]; 7.104 mM-1 s-1 for N-benzyloxycarbonyl-Val-Ile-Arg-4-methylcoumarin 7-amide (pH 6.0, 22°C) [Beckham 2009]
Function in Fasciola hepatica: physiological function (the FhcatB1 protease functions largely as a digestive enzyme in the gut of the parasite. It may be likely important to a vital stage of the parasite's life cycle) [Beckham 2009]
Localisation in Fasciola hepatica: extracellular [Wilson 1998, Beckham 2009]
Source tissue in Fasciola hepatica: gut [Beckham 2009]; liver fluke at excysted juvenile stage [Beckham 2009]
Post-translational modification in Fasciola hepatica: glycoprotein (the recombinant catB1 is mixed glycosylated) [Beckham 2009]; proteolytic modification (the recombinant pro-catB1 is autoprocessed) [Beckham 2009]
Molecular weight in Fasciola hepatica: 28790 Da (derived from cDNA sequence) [Wilson 1998]
pH optimum in Fasciola hepatica: 7.5 [Wilson 1998]; 4.5 (autoprocessing) [Beckham 2009]; 5.5-7 (catB1shows optimal activity within this range) [Beckham 2009]
pH range in Fasciola hepatica: 4-8 (FhcatB1is active across a broad pH range, approximately 30-80% of maximal activity at pH 5.0 and pH 8.0) [Beckham 2009]
Temperature optimum in Fasciola hepatica: 22 °C (assay at room temperature) [Beckham 2009]
Cloning in Fasciola hepatica: expression of His-tagged pro-catB1 in Pichia pastoris [Beckham 2009]
Purification in Fasciola hepatica: recombinant His-tagged pro-catB1 from Pichia pastoris by nickel affinity chromatography [Beckham 2009]
Application in Fasciola hepatica: drug development (the enzyme is a target for therapeutic inhibitors or vaccination) [Beckham 2009]
Names used in Fasciola hepatica: CatB1 [Beckham 2009]

Protein in Callosobruchus maculatus: CatB2 (B2XVS9), Q5VJM8 (CatB2 (B2XVS9): CmCatB2; gene CmCatB2 probably resulting from alternate splicing; Q5VJM8: CmCatB1; genes CmCatB1 and CmCatB2 probably resulting from alternate splicing) [Koo 2008]; cowpea bruchid, a grain storage pest [Chi 2010]; studied in [Ahn 2010]
Reaction and mechanism in Callosobruchus maculatus: Hydrolysis of proteins with broad specificity for peptide bonds. Preferentially cleaves -Arg-Arg-/- bonds in small molecule substrates (thus differing from cathepsin L). In addition to being an endopeptidase, shows peptidyl-dipeptidase activity, liberating C-terminal dipeptides (the catalytic residue is Cys29) [Chi 2010]
Natural substrates and products in Callosobruchus maculatus: CmCatB2 may be an inactive protease isoform resulting from splicing errors [Koo 2008]
Substrates and products in Callosobruchus maculatus: N-benzoyl-Arg-Arg-4-nitroanilide + H2O -> N-benzoyl-Arg-Arg + 4-nitroaniline [Koo 2008]; protein rGSII-D88N + H2O -> ? [Koo 2008]; protein rGSII-D88N + H2O -> ? (degradation) [Chi 2010]
Activators (+) in Callosobruchus maculatus: soyacystatin N induces expression of CmCatB1, but not of CmCatB2 [Koo 2008]; deglycosylation enhances CmCatB activity, but compromises CmCatB stability [Chi 2010]
Inhibitors (-) in Callosobruchus maculatus: CA-074 (a cathepsin B-specific inhibitor, inhibition CmCatB1) [Koo 2008]; E-64 (a cysteine protease inhibitor, inhibition of CmCatB1) [Koo 2008]; no inhibition of CmCatB1 by PMSF, leupeptin, pepstatin A, ethanol and DMSO [Koo 2008]; no inhibition of CatB by soybean cysteine protease inhibitor [Ahn 2010]
Specific activity in Callosobruchus maculatus: about 180 U, purified recombinant CmCatB1, 1 U is the amount of mature CmCatB1 required to produce an absorbance change of 0.01 optical density per h in a 1-cm cuvette, pH 4.5, 37°C [Koo 2008]
Function in Callosobruchus maculatus: physiological function (the cysteine protease CatB facilitates insects coping with dietary protease inhibitor challenge) [Chi 2010]; coordination between transcription factors CmHNF-4 and CmSvp is important in counter-defense gene regulation in insects, overview [Ahn 2010]; physiological function (CmCatB has a unique role in insect adaptation to the effect of dietary scN. Cowpea bruchids dramatically induce CmCatB expression when major digestive proteases are inactivated by dietary scN, which is presumably an adaptive strategy that insects use to minimize effects of nutrient deficiency) [Ahn 2010]
Expression in Callosobruchus maculatus: down-regulated (Seven-up, Svp, is a transcriptional repressor of CatB, predominantly expressed in unadapted insect midgut. A CmCatB promoter region containing two tandem chicken ovalbumin upstream promoter, COUP, sites, is the cis-element for Seven-up. CmSvp inhibits CmHNF-4-mediated transcriptional activation even in the absence of its DNA-binding domain) [Ahn 2010]; up-regulated (hepatocyte nuclear factor 4, HNF-4, more abundant in adapted bruchids. It upregulates the enzyme in the digestive tract of scN-adapted bruchids, it binds to a CmCatB promoter region containing two tandem chicken ovalbumin upstream promoter, COUP, sites, which is also the cis-element for Seven-up, Svp, a transcriptional repressor of CatB. CmSvp inhibits CmHNF-4-mediated transcriptional activation even in the absence of its DNA-binding domain) [Ahn 2010]
Source tissue in Callosobruchus maculatus: gut (larval) [Koo 2008]; larva [Koo 2008]; alimentary canal [Ahn 2010]; hepatopancreas [Ahn 2010]
Post-translational modification in Callosobruchus maculatus: glycoprotein (deglycosylation of recombinant CmCatB1 by N-glycosidase F) [Koo 2008]; glycoprotein (glycosylation at atypical Asn-X-Cys motif, non-canonical Asn-X-Cys sites, wild-type CatB contains three N-glycosylation Asn-X-Ser/Thr consensus sequences with existence of additional atypical glycosylation sites. The heterogeneously expressed CazB is also glycosylated in Pichia patoris. Residue Asn100 is responsible for non-canonical glycosylation. Glycosylation at the non-canonical Asn100 site decreases the proteolytic activity of CmCatB, while it enhances protein stability. Deglycosylation enhances CmCatB activity, but compromises CmCatB stability) [Chi 2010]
Variants in Callosobruchus maculatus: simultaneously replacing all three Asn residue N-glycosylation sites with Gln via site-directed mutagenesis does not result in completely unglycosylated protein due to the existence of additional atypical glycosylation sites [Chi 2010]; N100Q (site-directed mutagenesis, the mutation substantially enhances proteolytic activity but compromises protein stability) [Chi 2010]; N111Q (site-directed mutagenesis) [Chi 2010]; N207Q (site-directed mutagenesis) [Chi 2010]; N236Q (site-directed mutagenesis) [Chi 2010]; N97Q (site-directed mutagenesis) [Chi 2010]; N97Q/N100Q/N207Q (site-directed mutagenesis) [Chi 2010]; N97Q/N100Q/N207Q/N236Q (site-directed mutagenesis, the mutant cannot be expressed in Pichia pastoris cells) [Chi 2010]; N97Q/N100Q/N236Q (site-directed mutagenesis) [Chi 2010]; N97Q/N207Q (site-directed mutagenesis) [Chi 2010]; N97Q/N207Q/N236Q (site-directed mutagenesis, the mutant cannot be expressed in Pichia pastoris cells) [Chi 2010]
Subunits in Callosobruchus maculatus: tertiary structure model of CmCatB., overview [Chi 2010]
pH optimum in Callosobruchus maculatus: 4.5 (CmCatB1) [Koo 2008]; 4.5 (recombinant enzyme) [Chi 2010]
pH range in Callosobruchus maculatus: 4-6.5 (very low activity of CmCatB1 at pH 6.5) [Koo 2008]; 4.5-5.5 (maxinal activity at pH 4.5, inactivation at pH 5.5 and inactive above) [Chi 2010]
Temperature optimum in Callosobruchus maculatus: 37 °C (assay at) [Koo 2008, Chi 2010]
Stability in Callosobruchus maculatus: deglycosylation compromises CmCatB stability [Chi 2010]
Cloning in Callosobruchus maculatus: gene CmCatB1, DNA and amino acid sequence determination and analysis, the native signal peptide of CmCatB1 is replaced by a yeast alpha-factor secretion signal sequence, the yeast peptide is subsequently cleaved and the recombinant C-terminally His6-tagged CmCatB1 proprotein is secreted to the cell culture medium of the transformed Pichia pastoris cells [Koo 2008]; gene CmCatB2, DNA and amino acid sequence determination and analysis, CmCatB2 may be an inactive protease isoform resulting from splicing errors [Koo 2008]; functional expression of His-tagged wild-type CatB in Pichia pastoris, and expression of some His-tagged glycosylation site mutants. Residue Asn236 appears necessary for protein expression [Chi 2010]
Purification in Callosobruchus maculatus: recombinant C-terminally His6-tagged CmCatB1 proprotein from Pichia pastoris cell culture medium by nickel affinity chromatography [Koo 2008]; recombinant His-tagged wild-type and mutant CatBs from Pichia pastoris by nickel affinity chromatography and ammonium sulfate fractionation [Chi 2010]
Names used in Callosobruchus maculatus: CatB1 [Koo 2008]; cathepsin B-like counter-defence protein [Koo 2008]; cathepsin B-like cysteine protease 1 [Koo 2008]; CmCatB1 [Koo 2008]; CmCatB2 [Koo 2008]; CatB [Chi 2010, Ahn 2010]; cathepsin B-type cysteine protease [Ahn 2010]

References:
[Takahashi 1986] Takahashi, T.; Yonezawa, S.; Dehdarani, A.H.; Tang, J. Comparative studies of two cathepsin B isozymes from porcine spleen. Isolation, polypeptide chain arrangements, and enzyme specificity (1986), J. Biol. Chem., 261, 9368-9374.
[Takahashi 1981] Takahashi, S.; Murakami, K.; Miyake, Y. Purification and characterization or porcine kidney cathepsin B (1981), J. Biochem., 90, 1677-1684.
[Towatari 1979] Towatari, T.; Kawabata, Y.; Katunuma, N. Crystallization and properties of cathepsin B from rat liver (1979), Eur. J. Biochem., 102, 279-289.
[Lenney 1979] Lenney, J.F.; Tolan, J.R.; Sugai, W.J.; Lee, A.G. Thermostable endogenous inhibitors of cathepsins B and H (1979), Eur. J. Biochem., 101, 153-161.
[MacGregor 1979] MacGregor, R.R.; Hamilton, J.W.; Shofstall, R.E.; Cohn, D.V. Isolation and characterization of porcine parathyroid cathepsin B (1979), J. Biol. Chem., 254, 4423-4427.
[Takahashi 1979] Takahashi, K.; Isemura, M.; Ikenaka, R. Isolation and characterization of three forms of cathepsin B from porcine liver (1979), J. Biochem., 85, 1053-1060.
[Szego 1976] Szego, C.M.; Seeler, B.J.; Smith, R.E. Lysosomal cathepsin B1: Partial characterization in rat preputial gland and recompartmentation in response to estradiol-17beta (1976), Eur. J. Biochem., 69, 463-474.
[Wilson 1998] Wilson, L.R.; Good, R.T.; Panaccio, M.; Wijffels, G.L.; Sandeman, R.M.; Spithill, T.W. Fasciola hepatica: characterization and cloning of the major cathepsin B protease secreted by newly excysted juvenile liver fluke (1998), Exp. Parasitol., 88, 85-94.
[Kawada 1995] Kawada, A.; Hara, K.; Morimoto, K.; Hiruma, M.; Ishibashi, A. Rat epidermal cathepsin B: purification and characterization of proteolytic properties toward filaggrin and synthetic substrates (1995), Int. J. Biochem. Cell Biol., 27, 175-183.
[Jia 1995] Jia, Z.; Hasnain, S.; Hirama, T.; Lee, X.; Mort, J.S.; To, R. Crystal structures of recombinant rat cathepsin B and a cathepsin B-inhibitor complex. Implications for structure-based inhibitor design [published erratum appears in J Biol Chem 1995 Nov 24;270(47):28494 (1995), J. Biol. Chem., 270, 5527-5533.
[Lee 1990] Lee, X.; Ahmed, F.R.; Hirama, T.; Huber, C.P.; Rose, D.R.; To, R.; Hasnain, S. Crystallization of recombinant rat cathepsin B (1990), J. Biol. Chem., 265, 5950-5951.
[Hasnain 1993] Hasnain, S.; Hirama, T.; Huber, C.P.; Mason, P.; Mort, J.S. Characterization of cathepsin B specificity by site-directed mutagenesis. Importance of Glu245 in the S2-P2 specificity for arginine and its role in transition state stabilization (1993), J. Biol. Chem., 268, 235-240.
[Taniguchi 1985] Taniguchi, T.; Mizuochi, T.; Towatari, T.; Katunuma, N.; Kobata, A. Structural studies on the carbohydrate moieties of rat liver cathepsins B and H (1985), J. Biochem., 97, 973-976.
[Jane 2002] Jane, D.T.; Morvay, L.C.; Allen, F.; Sloane, B.F.; Dufresne, M.J. Selective inhibition of cathepsin B with cell-permeable CA074me negatively affects L6 rat myoblast differentiation (2002), Biochem. Cell Biol., 80, 457-465.
[Gray 2001] Gray, J.; Haran, M.M.; Schneider, K.; Vesce, S.; Ray, A.M.; Owen, D.; White, I.R.; Cutler, P.; Davis, J.B. Evidence that inhibition of cathepsin-B contributes to the neuroprotective properties of caspase inhibitor Tyr-Val-Ala-Asp-chloromethyl ketone (2001), J. Biol. Chem., 276, 32750-32755.
[Jane 2006] Jane, D.T.; Morvay, L.; Dasilva, L.; Cavallo-Medved, D.; Sloane, B.F.; Dufresne, M.J. Cathepsin B localizes to plasma membrane caveolae of differentiating myoblasts and is secreted in an active form at physiological pH (2006), Biol. Chem., 387, 223-234.
[Ellis 2005] Ellis, R.C.; O'Steen, W.A.; Hayes, R.L.; Nick, H.S.; Wang, K.K.; Anderson, D.K. Cellular localization and enzymatic activity of cathepsin B after spinal cord injury in the rat (2005), Exp. Neurol., 193, 19-28.
[Anagli 2008] Anagli, J.; Abounit, K.; Stemmer, P.; Han, Y.; Allred, L.; Weinsheimer, S.; Movsisyan, A.; Seyfried, D. Effects of cathepsins B and L inhibition on postischemic protein alterations in the brain (2008), Biochem. Biophys. Res. Commun., 366, 86-91.
[Yakovlev 2008] Yakovlev, A.A.; Gorokhovatsky, A.Y.; Onufriev, M.V.; Beletsky, I.P.; Gulyaeva, N.V. Brain cathepsin B cleaves a caspase substrate (2008), Biochemistry (Moscow), 73, 332-336.
[Wang 2006] Wang, Y.; Gu, Z.L.; Cao, Y.; Liang, Z.Q.; Han, R.; Bennett, M.C.; Qin, Z.H. Lysosomal enzyme cathepsin B is involved in kainic acid-induced excitotoxicity in rat striatum (2006), Brain Res., 1071, 245-249.
[Koo 2008] Koo, Y.D.; Ahn, J.E.; Salzman, R.A.; Moon, J.; Chi, Y.H.; Yun, D.J.; Lee, S.Y.; Koiwa, H.; Zhu-Salzman, K. Functional expression of an insect cathepsin B-like counter-defence protein (2008), Insect Mol. Biol., 17, 235-245.
[Mayer 2008] Mayer, K.; Iolyeva, M.E.; Meyer-Grahle, U.; Brix, K. Intestine-specific expression of green fluorescent protein-tagged cathepsin B: proof-of-principle experiments (2008), Biol. Chem., 389, 1085-1096.
[Li 2008] Li, Y.; Qian, Z.J.; Kim, S.K. Cathepsin B inhibitory activities of three new phthalate derivatives isolated from seahorse, Hippocampus Kuda Bleeker (2008), Bioorg. Med. Chem. Lett., 18, 6130-6134.
[Sakamoto 2008] Sakamoto, M.; Miyamoto, K.; Wu, Z.; Nakanishi, H. Possible involvement of cathepsin B released by microglia in methylmercury-induced cerebellar pathological changes in the adult rat (2008), Neurosci. Lett., 442, 292-296.
[Aoki 2008] Aoki, T.; Kataoka, H.; Ishibashi, R.; Nozaki, K.; Hashimoto, N. Cathepsin B, K, and S are expressed in cerebral aneurysms and promote the progression of cerebral aneurysms (2008), Stroke, 39, 2603-2610.
[Hwang 2009b] Hwang, S.Y.; Yoo, B.C.; Jung, J.W.; Oh, E.S.; Hwang, J.S.; Shin, J.A.; Kim, S.Y.; Cha, S.H.; Han, I.O. Induction of glioma apoptosis by microglia-secreted molecules: The role of nitric oxide and cathepsin B (2009), Biochim. Biophys. Acta, 1793, 1656-1668.
[Chi 2010] Chi, Y.H.; Koo, Y.D.; Dai, S.Y.; Ahn, J.E.; Yun, D.J.; Lee, S.Y.; Zhu-Salzman, K. N-glycosylation at non-canonical Asn-X-Cys sequence of an insect recombinant cathepsin B-like counter-defense protein (2010), Comp. Biochem. Physiol. B, 156, 40-47.
[Beckham 2009] Beckham, S.A.; Piedrafita, D.; Phillips, C.I.; Samarawickrema, N.; Law, R.H.; Smooker, P.M.; Quinsey, N.S.; Irving, J.A.; Greenwood, D.; Verhelst, S.H.; Bogyo, M.; Turk, B.; Coetzer, T.H.; Wijeyewickrema, L.C.; Spithill, T.W.; Pike, R.N. A major cathepsin B protease from the liver fluke Fasciola hepatica has atypical active site features and a potential role in the digestive tract of newly excysted juvenile parasites (2009), Int. J. Biochem. Cell Biol., 41, 1601-1612.
[Ahn 2010] Ahn, J.E.; Guarino, L.A.; Zhu-Salzman, K. Coordination of hepatocyte nuclear factor 4 and seven-up controls insect counter-defense cathepsin B expression (2010), J. Biol. Chem., 285, 6573-6584.
[Hsu 2014] Hsu, S.F.; Hsu, C.C.; Cheng, B.C.; Lin, C.H. Cathepsin B is involved in the heat shock induced cardiomyocytes apoptosis as well as the anti-apoptosis effect of HSP-70 (2014), Apoptosis, 19, 1571-1580.
[Li 2013] Li, S.; Du, L.; Zhang, L.; Hu, Y.; Xia, W.; Wu, J.; Zhu, J.; Chen, L.; Zhu, F.; Li, C.; Yang, S. Cathepsin B contributes to autophagy-related 7 (Atg7)-induced nod-like receptor 3 (NLRP3)-dependent proinflammatory response and aggravates lipotoxicity in rat insulinoma cell line (2013), J. Biol. Chem., 288, 30094-30104.
[Kirschke 1988] Kirschke, H.; Wikstrom, P.; Shaw, E. Active center differences between cathepsins L and B the S, binding region (1988), FEBS Lett., 228, 128-130 .
[Downs 2018] Downs, C.A.; Dang, V.D.; Johnson, N.M.; Denslow, N.D.; Alli, A.A. Hydrogen peroxide stimulates exosomal cathepsin B regulation of the receptor for advanced glycation end-products (RAGE) (2018), J. Cell. Biochem., 119, 599-606 .